Increased, Firbrosarcoma
Key event 1035, AOP-Wiki

Level of organisation: Tissue
Organ: fibrous connective tissue
Component: object Fibrosarcoma (D005354), action increased
Upstream events: Increased, proliferation of mesenchymal cells

Part of:
- PPARgamma activation leading to sarcomas in rats, mice, and hamsters (AOP 163, as key event)